Organism: Shewanella frigidimarina (strain NCIMB 400)

Member: 7-cyano-7-deazaguanine synthase, gene queC (Sfri_1876), UniProt Q082U2, EC 6.3.4.20
  7-carboxy-7-carbaguanine + NH4(+) + 2 ATP => 7-cyano-7-carbaguanine + 2 AMP + 2 diphosphate + 2 H(+) [RHEA:27982]
  7-carboxy-7-carbaguanine + ATP + H(+) => 7-carboxyadenylyl-7-carbaguanine + diphosphate [RHEA:85175]
  7-carboxyadenylyl-7-carbaguanine + NH4(+) => 7-amido-7-carbaguanine + AMP + 2 H(+) [RHEA:85179]
  7-amido-7-carbaguanine + ATP => 7-iminomethyladenylyl-7-carbaguanine + diphosphate [RHEA:85183]
  7-iminomethyladenylyl-7-carbaguanine => 7-cyano-7-carbaguanine + AMP + H(+) [RHEA:85187]
  Cofactors: Zn(2+)
  Function: Catalyzes the ATP-dependent conversion of 7-carboxy-7-deazaguanine (CDG) to 7-cyano-7-deazaguanine (preQ(0)).
  Evidence for the pathway: by sequence model

Pathway: 7-cyano-7-deazaguanine biosynthesis (purine metabolism) in Shewanella frigidimarina (strain NCIMB 400).
